Ortholog: Burzaovirus spore coat protein-like protein
KEGG ortholog K27051
